A scenario is the conversion of a defined substrate into a defined product. Each reaction list is pooled over the scenarios named above it and their alternative paths, so a single conversion may use only some of its reactions.

Scenarios: AIR to HydroxymethylpyrimidinePP; HydroxymethylpyrimidinePP to ThiaminPP (2 paths)
  ADP + 4-Amino-2-methyl-5-diphosphomethylpyrimidine => ATP + 4-Amino-5-phosphomethyl-2-methylpyrimidine (EC 2.7.4.7)
  ATP + Toxopyrimidine <=> ADP + H+ + 4-Amino-5-phosphomethyl-2-methylpyrimidine (EC 2.7.1.49)
  ATP + C15810 <=> PPi + C15813 (EC 2.7.7.73)
  C15814 <=> C15815 (EC 2.7.7.73)
  L-Tyrosine + 1-deoxy-D-xylulose5-phosphate + C15815 <=> 4-Methyl-5--2-phosphoethyl-thiazole
  H+ + 4-Methyl-5--2-phosphoethyl-thiazole + 4-Amino-2-methyl-5-diphosphomethylpyrimidine <=> PPi + Thiamine phosphate (EC 2.5.1.3)
  ATP + H+ + Thiamine phosphate => ADP + TPP (EC 2.7.4.16)
  ATP + Thiamin <=> AMP + TPP (EC 2.7.6.2)
  Glycine => 2 H+ + Iminoglycine (EC 1.4.3.19)
  L-Tyrosine + Iminoglycine + C15815 <=> 4-Methyl-5--2-phosphoethyl-thiazole
  ATP + 4-Methyl-5--2-hydroxyethyl-thiazole <=> ADP + H+ + 4-Methyl-5--2-phosphoethyl-thiazole (EC 2.7.1.50)
  H2O + Thiamin <=> H+ + Toxopyrimidine + 4-Methyl-5--2-hydroxyethyl-thiazole (EC 3.5.99.2)
  Toxopyrimidine => AIR
  ADP + H+ + Thiamine phosphate => ATP + Thiamin (EC 2.7.1.89)
  H2O + Thiamine phosphate => Phosphate + Thiamin (EC 3.1.3.-, 3.1.3.100, 3.1.3.2)

Name of this SEED subsystem: Thiamin biosynthesis